Pathway figure: Stereoselective Synthesis of Highly Substituted 1,3‐Dienes via “à la carte” Multifunctionalization of Borylated Dendralenes
Paper: Stereoselective Synthesis of Highly Substituted 1,3‐Dienes via “à la carte” Multifunctionalization of Borylated Dendralenes. Eva Rivera‐Chao, et al. Angew Chem Int Ed Engl. 2021 Jul 26;60(31):16922-16927. PMC8362018, SF3

Caption: Experiments supporting a carbolithiation pathway.
